Macrophage migration inhibitory factor (MIF) mediates immune response crosstalk in dengue pathogenesis
Roles of Macrophage Migration Inhibitory Factor in Dengue Pathogenesis: From Pathogenic Factor to Therapeutic Target. Yen-Chung Lai, et al. Microorganisms. 2020 Jun;8(6):891. PMC7356240, F1

Macrophage migration inhibitory factor (MIF) mediates immune response crosstalk in dengue pathogenesis. (A) Dengue virus (DENV) infection induces MIF expression and secretion in epithelial cells. MIF facilitates dengue virus (DENV) replication through stimulating autophagy. (B): a. DENV infection enhances vascular permeability by disrupting the distribution of the endothelial tight junction protein zonula occludens-1 (ZO-1) through MIF-activated phosphatidylinositol-3-kinase/mitogen-activated protein kinase kinase-extracellular signal–regulated kinase/c-Jun N-terminal kinase (PI3K/MEK-ERK/JNK) signaling pathways; DENV nonstructural protein 1 (NS1) causes disarray of the endothelial tight junction through MIF-induced autophagy, b. DENV NS1-induced MIF secretion triggers the release of heparanase 1 (HPA-1) and metalloproteinase 9 (MMP-9), enhancing glycocalyx shedding from endothelial cells. (C): a. DENV infection stimulates thrombomodulin (TM) expression in monocytes through upregulation of the MIF signaling pathway, which disrupts the function of coagulation factors, b. DENV/DENV NS1 stimulates neutrophil extracellular traps (NET) formation in activated neutrophils, c. MIF regulates the interaction of leukocytes and activated platelets in DENV infection, which promotes the release of more inflammatory cytokines and permeability-enhancing factors.

Possible Homo sapiens genes, matched automatically to the figure's text: MIF, MMP9, CD74, CD44, CXCR2, CXCR4
